Epg5 mouse PMID:34520306
Organism: Mus musculus
Type: Gene Ontology causal activity model

Activities:
1. activity of Epg5 [mutant phenotype: PMID 34520306]
   is causally upstream of or within intracellular receptor signaling pathway [mutant phenotype: PMID 34520306]

2. activity of Epg5 [mutant phenotype: PMID 34520306]
   is causally upstream of or within response to virus [mutant phenotype: PMID 34520306]

3. activity of Epg5 [mutant phenotype: PMID 34520306]
   is causally upstream of or within gene expression [mutant phenotype: PMID 34520306]

4. activity of Epg5 [mutant phenotype: PMID 34520306]
   is causally upstream of or within host-mediated modulation of intestinal microbiota composition [mutant phenotype: PMID 34520306]

5. activity of Epg5 [mutant phenotype: PMID 34520306]
   is causally upstream of or within inflammatory response [mutant phenotype: PMID 34520306]

6. activity of Epg5 [mutant phenotype: PMID 34520306]
   is causally upstream of or within interferon-mediated signaling pathway [mutant phenotype: PMID 34520306]

Gene products: Epg5